7-cyano-7-deazaguanine biosynthesis in Rickettsia africae (strain ESF-5)

Class: Purine metabolism

Member: 7-cyano-7-deazaguanine synthase, gene queC (RAF_ORF0976), UniProt C3PLH1, EC 6.3.4.20
  7-carboxy-7-carbaguanine + NH4(+) + 2 ATP => 7-cyano-7-carbaguanine + 2 AMP + 2 diphosphate + 2 H(+) [RHEA:27982]
  7-carboxy-7-carbaguanine + ATP + H(+) => 7-carboxyadenylyl-7-carbaguanine + diphosphate [RHEA:85175]
  7-carboxyadenylyl-7-carbaguanine + NH4(+) => 7-amido-7-carbaguanine + AMP + 2 H(+) [RHEA:85179]
  7-amido-7-carbaguanine + ATP => 7-iminomethyladenylyl-7-carbaguanine + diphosphate [RHEA:85183]
  7-iminomethyladenylyl-7-carbaguanine => 7-cyano-7-carbaguanine + AMP + H(+) [RHEA:85187]
  Cofactors: Zn(2+)
  Evidence for the pathway: by sequence model
